Reaction: 2-Stearoylglycerophosphocholine (MNXM741900) [side 1] = 2-Stearoylglycerophosphocholine (MNXM741900) [side 2]
Mass and charge balanced. Transport between compartments.
Compounds:
- 2-Stearoylglycerophosphocholine (MNXM741900; biggM:pchol2ste_hs)

The same reaction in each source database:
- BiGG: 2-Stearoylglycerophosphocholine [model boundary] = 2-Stearoylglycerophosphocholine [extracellular]
- BiGG: 2-Stearoylglycerophosphocholine [cytosol] = 2-Stearoylglycerophosphocholine [extracellular]

Names: Exchange of 2-Stearoylglycerophosphocholine; Transport of 2-Stearoylglycerophosphocholine, Vescicular

Source identifiers: BiGG EX_pchol2ste_hs_e, BiGG PCHOL2STE_HSt1e
MetaNetX MNXR156965
